Compound: Cortistatin-29
KEGG compound C16023

[Properties]
  Sequence: Glp Glu Gly Ala Pro Pro Gln Gln Ser Ala Arg Arg Asp Arg Met Pro Cys Arg Asn Phe Phe Trp Lys Thr Phe Ser Ser Cys Lys (Disulfide bridge: 17-28)
  Type: Peptide
  Organism: Homo sapiens

[Classification]
  Bioactive peptides > Hypothalamic hormones > Growth hormone-releasing hormone / Somatostatin

[Cross-references]
  PubChem: 47205334
  ChEBI: 80250
  NIKKAJI: J2.802.613G
